BIRC2: innate immunity interactions
Curated in InnateDB. Organism: Homo sapiens.

- BCL3 interacts with BIRC2 (physical association; BCL3 dna, BIRC2 dna). chromatin immunoprecipitation assay, lymphocyte, T-lymphocyte cell line, PMID 25089799
- BIRC2 interacts with BIRC2 (ubiquitination reaction; BIRC2 as enzyme, BIRC2 as enzyme target). enzymatic study, PMID 14960576
- BIRC2 interacts with BIRC2 (ubiquitination; BIRC2 as enzyme, BIRC2 as enzyme target). ubiquitination reaction, kidney cell line, PMID 15078891
- BIRC2 interacts with BIRC7 (physical association). affinity chromatography technology, PMID 22711539; two hybrid, PMID 25416956
- BIRC2 interacts with BOLA1 (physical association). two hybrid, PMID 25416956
- BIRC2 interacts with E2F1 (physical association). anti bait coimmunoprecipitation, epithelial cell, cervical cancer cell line, PMID 21653699; affinity chromatography technology, PMID 21653699
- BIRC2 interacts with EAF2 (physical association). two hybrid, PMID 25416956
- BIRC2 interacts with EXOSC5 (physical association). two hybrid, PMID 25416956
- BIRC2 interacts with GCC1 (physical association). two hybrid, PMID 25416956
- BIRC2 interacts with GFAP (physical association). two hybrid, PMID 25416956
- BIRC2 interacts with MAP3K5 (physical association). pull down, PMID 17220297
- BIRC2 interacts with MAVS (physical association). coimmunoprecipitation, epithelial cell, embryonic kidney cell line, PMID 20097753; affinity chromatography technology, PMID 20097753
- BIRC2 interacts with MXD1 (physical association). coimmunoprecipitation, kidney cell line, PMID 18082613; affinity chromatography technology, PMID 18082613
- BIRC2 interacts with NMB (physical association). two hybrid, PMID 25416956
- BIRC2 interacts with PPM1K (physical association). two hybrid, PMID 25416956
- BIRC2 interacts with RIPK1 (physical association). coimmunoprecipitation, epithelial cell, breast adenocarcinoma cell line, PMID 18570872; affinity chromatography technology, PMID 18570872; affinity chromatography technology, PMID 21931591; affinity chromatography technology, PMID 23972990
- BIRC2 interacts with Ripk1 (physical association). pull down, kidney cell line, PMID 15147886
- BIRC2 interacts with TNFRSF1A (physical association). affinity chromatography technology, PMID 8943045; affinity chromatography technology, PMID 19815541; affinity chromatography technology, PMID 18022363; coimmunoprecipitation, monocyte, histiocytic lymphoma cell, PMID 23815148
- BIRC2 interacts with TNFRSF1B (physical association). pull down, kidney cell line, PMID 9718306; anti tag coimmunoprecipitation, kidney cell line, PMID 8548810
- BIRC2 interacts with TRAF3 (physical association). coimmunoprecipitation, epithelial cell, embryonic kidney cell line, PMID 20097753; affinity chromatography technology, PMID 20097753; affinity chromatography technology, PMID 23524849
- BIRC2 interacts with WDYHV1 (physical association). two hybrid, PMID 25416956
- BIRC2 physically interacts with BIRC5 (physical interaction). gst pull down, PMID 15218035; pull down, PMID 15218035; pull down, PMID 15665297
- BIRC2 physically interacts with CASP9 (physical interaction). gst pull down, PMID 9545235; gst pull down, PMID 16339151; pull down, PMID 9545235; pull down, PMID 16701639; unspecified method, PMID 19153467; surface plasmon resonance, PMID 19153467; x-ray crystallography, PMID 19153467
- BIRC2 physically interacts with CHEK1 (physical interaction). gst pull down, PMID 14759516
- BIRC2 physically interacts with DIABLO (physical interaction). affinity chromatography technology, PMID 11606597; pull down, PMID 14960576; enzymatic study, PMID 12525502; unspecified method, PMID 19153467; surface plasmon resonance, PMID 19153467; x-ray crystallography, PMID 19153467; enzymatic study, PMID 25065467
- BIRC2 physically interacts with TRAF2 (physical interaction). anti tag coimmunoprecipitation, kidney cell line, PMID 16891304; anti tag coimmunoprecipitation, kidney cell line, PMID 16263936; pull down, PMID 16282325; two hybrid, PMID 16189514; pull down, PMID 9384571; pull down, PMID 11907583; enzymatic study, PMID 11907583; two hybrid, PMID 8643514; affinity chromatography technology, PMID 11907583; two hybrid, PMID 8548810; pull down, PMID 20447407; pull down, PMID 23007157; two hybrid, PMID 21988832; pull down, PMID 24276241
- CASP3 interacts with BIRC2 (physical association). coimmunoprecipitation, epithelial cell, cervical cancer cell line, PMID 17069460; affinity chromatography technology, PMID 17069460
- CASP7 physically interacts with BIRC2 (physical interaction). gst pull down, PMID 16339151; pull down, PMID 9384571; pull down, PMID 19258326; enzymatic study, PMID 19258326; affinity chromatography technology, PMID 15580265
- CASP9 interacts with BIRC2 (physical association). affinity chromatography technology, PMID 9545235; affinity chromatography technology, PMID 16339151; affinity chromatography technology, PMID 11084335; proximity ligation assay, PMID 25241761; two hybrid, PMID 25416956
- CCNA2 interacts with BIRC2 (transcriptional regulation; CCNA2 dna). chromatin immunoprecipitation assay, epithelial cell, cervical cancer cell line, PMID 21653699
- CCNE1 interacts with BIRC2 (transcriptional regulation; CCNE1 dna). chromatin immunoprecipitation assay, epithelial cell, cervical cancer cell line, PMID 21653699
- CDC42 interacts with BIRC2 (physical association). pull down, epithelial cell, embryonic kidney cell line, PMID 24276241; surface plasmon resonance array, PMID 24276241; coimmunoprecipitation, epithelial cell, embryonic kidney cell line, PMID 24276241; affinity chromatography technology, PMID 24276241
- Complex of 19 interactors (physical association). anti tag coimmunoprecipitation, epithelial cell, embryonic kidney cell line, PMID 21903422
- Complex of 3 interactors (physical association). anti tag coimmunoprecipitation, fibroblast, PMID 18997794
- Complex of 3 interactors (physical association). pull down, epithelial cell, cervical cancer cell line, PMID 21653699
- Complex of 3 interactors (physical association; CCNE1 dna). chromatin immunoprecipitation assay, epithelial cell, cervical cancer cell line, PMID 21653699
- Complex of 3 interactors (ubiquitination reaction; BIRC2 as enzyme, BIRC2 as enzyme target, UBE2D1 as enzyme). enzymatic study, PMID 14960576; enzymatic study, PMID 18230607
- Complex of 3 interactors (ubiquitination reaction; BIRC2 as enzyme, BIRC2 as enzyme target, UBE2E1 as enzyme). enzymatic study, PMID 14960576
- Complex of 3 interactors (ubiquitination reaction; BIRC2 as enzyme, DIABLO as enzyme target, UBE2D3 as enzyme). enzymatic study, kidney cell line, PMID 12525502
- Complex of 3 interactors (ubiquitination reaction; BIRC2 as enzyme, RIPK1 as enzyme target, UBE2D1 as enzyme). enzymatic study, kidney cell line, PMID 15147886
- Complex of 3 interactors (ubiquitination reaction; BIRC2 as enzyme, UBE2D3 as enzyme). enzymatic study, PMID 12867425
- Complex of 4 interactors (physical association). anti tag coimmunoprecipitation, epithelial cell, embryonic kidney cell line, PMID 18997794
- Complex of 4 interactors (physical association). pull down, epithelial cell, cervical cancer cell line, PMID 21653699
- Complex of 5 interactors (ubiquitination reaction; BIRC2 as enzyme, BIRC2 as enzyme target, UBA1 as enzyme, UBE2N as enzyme, TMEM189-UBE2V1 as enzyme). enzymatic study, embryonic kidney cell line, PMID 18570872
- Complex of 6 interactors (physical association). anti tag coimmunoprecipitation, epithelial cell, connective tissue, PMID 12887920
- Complex of 6 interactors (physical association). anti tag coimmunoprecipitation, epithelial cell, embryonic kidney cell line, PMID 21903422
- Complex of 6 interactors (physical association). anti tag coimmunoprecipitation, monocyte, histiocytic lymphoma cell, PMID 12571250
- Complex of 7 interactors (physical association). anti tag coimmunoprecipitation, epithelial cell, embryonic kidney cell line, PMID 21903422
- DDX58 interacts with BIRC2 (physical association). anti tag coimmunoprecipitation, epithelial cell, embryonic kidney cell line, PMID 21419663
- FBXO7 interacts with BIRC2 (physical association). two hybrid, PMID 16510124; anti tag coimmunoprecipitation, kidney cell line, PMID 16510124; affinity chromatography technology, PMID 16510124; affinity chromatography technology, PMID 22212761
- HTRA2 physically interacts with BIRC2 (physical interaction). affinity chromatography technology, PMID 12865429; affinity chromatography technology, PMID 11606597; pull down, PMID 12865429
- IKBKG interacts with BIRC2 (physical association). anti tag coimmunoprecipitation, kidney cell line, PMID 12867425; coimmunoprecipitation, epithelial cell, cervical cancer cell line, PMID 12867425
- LTBR interacts with BIRC2 (physical association). anti tag coimmunoprecipitation, embryonic kidney cell line, PMID 12571250
- MAP3K14 interacts with BIRC2 (physical association). anti tag coimmunoprecipitation, kidney cell line, PMID 18022362; affinity chromatography technology, PMID 18022362; affinity chromatography technology, PMID 20184394; affinity chromatography technology, PMID 25246529
- MAP4K4 interacts with BIRC2 (physical association). anti tag coimmunoprecipitation, epithelial cell, embryonic kidney cell line, PMID 20184394
- RIPK2 interacts with BIRC2 (physical association). pull down, PMID 19464198; anti tag coimmunoprecipitation, kidney cell line, PMID 19464198; affinity chromatography technology, PMID 19464198; affinity chromatography technology, PMID 9642260; affinity chromatography technology, PMID 21931591; affinity chromatography technology, PMID 9705938
- SH3KBP1 physically interacts with BIRC2 (physical interaction). anti tag coimmunoprecipitation, T cell, T-lymphoblastic leukemia cell line, PMID 15707590
- TRAF6 interacts with BIRC2 (physical association). coimmunoprecipitation, epithelial cell, embryonic kidney cell line, PMID 20097753; affinity chromatography technology, PMID 20932475; affinity chromatography technology, PMID 20097753
- TSGA10 interacts with BIRC2 (physical association). two hybrid, PMID 21516116; two hybrid, PMID 25416956
- Traf1 interacts with BIRC2 (physical association). anti tag coimmunoprecipitation, kidney cell line, PMID 8548810; affinity chromatography technology, PMID 8548810
- Traf2 interacts with BIRC2 (physical association). anti tag coimmunoprecipitation, kidney cell line, PMID 8548810; anti tag coimmunoprecipitation, epithelial cell, embryonic kidney cell line, PMID 18997794; affinity chromatography technology, PMID 8548810
- UBE2D1 interacts with BIRC2 (physical association). anti tag coimmunoprecipitation, kidney cell line, PMID 12525502; affinity chromatography technology, PMID 12525502
- UBE2D3 interacts with BIRC2 (physical association). anti tag coimmunoprecipitation, kidney cell line, PMID 12525502; affinity chromatography technology, PMID 12525502
- UBE2L3 interacts with BIRC2 (physical association). anti tag coimmunoprecipitation, kidney cell line, PMID 12525502; affinity chromatography technology, PMID 12525502
- Ubiquitination reaction involving BIRC2 and TRAF2 (ubiquitination; TRAF2 as enzyme target, BIRC2 as enzyme). ubiquitin binding, PMID 16282325
- Ubiquitination reaction involving DIABLO and BIRC2 (ubiquitination; DIABLO as enzyme target, BIRC2 as enzyme). ubiquitination reaction, PMID 16282325
- Ubiquitination reaction involving GSPT1 and BIRC2 (ubiquitination; GSPT1 as enzyme, BIRC2 as enzyme target). ubiquitination reaction, PMID 12865429
- Ubiquitination reaction involving MXD1 and BIRC2 (ubiquitination reaction; BIRC2 as enzyme, MXD1 as enzyme target). enzymatic study, PMID 18082613
- XAF1 physically interacts with BIRC2 (physical interaction). anti tag coimmunoprecipitation, embryonic kidney cell line, PMID 17613533
- XIAP interacts with BIRC2 (physical association). coimmunoprecipitation, epithelial cell, cervical cancer cell line, PMID 17069460; affinity chromatography technology, PMID 16263936; affinity chromatography technology, PMID 17069460; affinity chromatography technology, PMID 22711539